Lipoprotein biosynthesis (diacylglyceryl transfer) in Escherichia coli O81 (strain ED1a)

Class: Protein modification

Member: Phosphatidylglycerol--prolipoprotein diacylglyceryl transferase, gene lgt (ECED1_3284), UniProt B7MZC7, EC 2.5.1.145
  L-cysteinyl-[prolipoprotein] + a 1,2-diacyl-sn-glycero-3-phospho-(1'-sn-glycerol) = an S-1,2-diacyl-sn-glyceryl-L-cysteinyl-[prolipoprotein] + sn-glycerol 1-phosphate + H(+) [RHEA:56712]
  Location: Cell inner membrane; Multi-pass membrane protein
  Function: Catalyzes the transfer of the diacylglyceryl group from phosphatidylglycerol to the sulfhydryl group of the N-terminal cysteine of a prolipoprotein, the first step in the formation of mature lipoproteins.
  Evidence for the pathway: by sequence model
